MNXR183247: reaction in the MetaNetX namespace

Reaction: GDP + N-{alpha-Man-(1->3)-[alpha-Man-(1->2)-alpha-Man-(1->6)]-alpha-Man-(1->6)-[alpha-Man-(1->6)-[alpha-Man-(1->2)-alpha-Man-(1->2)]-alpha-Man-(1->3)]-beta-Man-(1->4)-beta-GlcnAc-(1->4)-beta-GlcNAc}-L-Asn residue = GDP-alpha-D-mannose + (GlcNAc)2(Man)8(Asn)1
Not balanced or not checked.
Compounds:
- GDP (MNXM1103285; chebi:58189), C10H12N5O11P2, charge -3, SMILES NC1=NC2=C(N=CN2[C@@H]2O[C@H](COP(=O)([O-])OP(=O)([O-])[O-])[C@@H](O)[C@H]2O)C(=O)N1
- N-{alpha-Man-(1->3)-[alpha-Man-(1->2)-alpha-Man-(1->6)]-alpha-Man-(1->6)-[alpha-Man-(1->6)-[alpha-Man-(1->2)-alpha-Man-(1->2)]-alpha-Man-(1->3)]-beta-Man-(1->4)-beta-GlcnAc-(1->4)-beta-GlcNAc}-L-Asn residue (MNXM2842; chebi:59092), C74H122N4O57*2, charge 0, SMILES [*]N[C@@H](CC(=O)N[C@@H]1O[C@H](CO)[C@@H](O[C@@H]2O[C@H](CO)[C@@H](O[C@@H]3O[C@H](CO[C@H]4O[C@H](CO[C@H]5O[C@H](CO)[C@@H](O)[C@H](O)[C@@H]5O[C@H]5O[C@H](CO)[C@@H](O)[C@H](O)[C@@H]5O)[C@@H](O)[C@H](O[C@H]5O[C@H](CO)[C@@H](O)[C@H](O)[C@@H]5O)[C@@H]4O)[C@@H](O)[C@H](O[C@H]4O[C@H](CO[C@H]5O[C@H](CO)[C@@H](O)[C@H](O)[C@@H]5O)[C@@H](O)[C@H](O)[C@@H]4O[C@H]4O[C@H](CO)[C@@H](O)[C@H](O)[C@@H]4O[C@H]4O[C@H](CO)[C@@H](O)[C@H](O)[C@@H]4O)[C@@H]3O)[C@H](O)[C@H]2NC(C)=O)[C@H](O)[C@H]1NC(C)=O)C([*])=O
- GDP-alpha-D-mannose (MNXM1104188; chebi:57527), C16H23N5O16P2, charge -2, SMILES NC1=NC2=C(N=CN2[C@@H]2O[C@H](COP(=O)([O-])OP(=O)([O-])O[C@H]3O[C@H](CO)[C@@H](O)[C@H](O)[C@@H]3O)[C@@H](O)[C@H]2O)C(=O)N1
- (GlcNAc)2(Man)8(Asn)1 (MNXM174085; seedM:cpd21702)

The same reaction in each source database:
- ModelSEED rxn39916: GDP-mannose + (GlcNAc)2(Man)8(Asn)1 = GDP + (GlcNAc)2(Man)9(Asn)1
